MNXR133083: carboxylesterase

Reaction: p-Nitrophenyl dodecanoate (MNXM168778) + H2O (WATER) = 2 H(+) (MNXM1) + dodecanoate (MNXM402) + 4-nitrophenol (MNXM526)
Mass and charge balanced.
Compounds:
- p-Nitrophenyl dodecanoate (MNXM168778; sabiorkM:21011), C18H27NO4, charge 0, SMILES CCCCCCCCCCCC(=O)OC1=CC=C([N+](=O)[O-])C=C1
- H2O (WATER; mnx:WATER), H2O, charge 0, SMILES [H]O[H]
- H(+) (MNXM1; mnx:PROTON), H, charge 1, SMILES [H+]
- dodecanoate (MNXM402; chebi:18262), C12H23O2, charge -1, SMILES CCCCCCCCCCCC(=O)[O-]
- 4-nitrophenol (MNXM526; chebi:57917), C6H4NO3, charge -1, SMILES O=[N+]([O-])C1=CC=C([O-])C=C1
EC numbers: 3.1.1; 3.1.1.1 (carboxylesterase)

The same reaction in each source database:
- SABIO-RK 6965: H2O + p-Nitrophenyl dodecanoate = Dodecanoate + p-Nitrophenol
